# PPP4R1
Organism: Homo sapiens
Identifier: Q8TF05
Protein name: Serine/threonine-protein phosphatase 4 regulatory subunit 1

Regulation collected from pathway and interaction resources:
Signalling regulators without a cited paper, each activates PPP4R1: MTOR [KEGG]
AR (Androgen receptor) regulates transcription of PPP4R1 [HTRIdb; PMID 20610535]
FOXP3 (Forkhead box protein P3) regulates transcription of PPP4R1 [HTRIdb; PMID 20554955]
Binding partners, no direction known: PPP4C [HINT, HPRD, IntAct, SPIKE; PMID 17353931, 18614045, 18715871, 26496610, 27880917, 33961781, 10026142, 16085932, 17145710]

Intercellular roles and location: intracellular